MNXR202308: reaction in the MetaNetX namespace

Reaction: ectocarpin B + H2O = (15S)-hydroperoxy-(5Z,8Z,11Z,13E,17Z)-eicosapentaenoate
Mass and charge balanced.

The same reaction in each source database:
- Rhea 75615: (15S)-hydroperoxy-(5Z,8Z,11Z,13E,17Z)-eicosapentaenoate = ectocarpin B + H2O
